MNXR204746: reaction in the MetaNetX namespace

Reaction: FADH2 (MNXM1105762) + 3-hydroxy tetradecenoyl-7-coa (MNXM1560281) + 6 H(+) (MNXM1) = FAD (MNXM1364149) + (7Z)-tetradec-7-enoyl-CoA (MNXM1554245) + H2O (WATER)
Mass and charge balanced.
Compounds:
- FADH2 (MNXM1105762; chebi:58307), C27H33N9O15P2, charge -2, SMILES CC1=CC2=C(C=C1C)N(C[C@H](O)[C@H](O)[C@H](O)COP(=O)([O-])OP(=O)([O-])OC[C@H]1O[C@@H](N3C=NC4=C3N=CN=C4N)[C@H](O)[C@@H]1O)C1=C(N2)C(=O)NC(=O)N1
- 3-hydroxy tetradecenoyl-7-coa (MNXM1560281; vmhM:3tetd7ecoa), C35H56N7O18P3S, charge -4, SMILES CCCCCC/C=C/CCC[C@H](O)CC(=O)SCCN=C([O-])CCN=C([O-])[C@@H](O)C(C)(C)COP(=O)(O)OP(=O)(O)OC[C@@H]1O[C@H](N2C=NC3=C(N)N=CN=C32)[C@@H](O)[C@H]1OP(=O)([O-])[O-]
- H(+) (MNXM1; mnx:PROTON), H, charge 1, SMILES [H+]
- FAD (MNXM1364149; chebi:57692), C27H33N9O15P2, charge 0, SMILES CC1=CC2=C(C=C1C)N(C[C@H](O)[C@H](O)[C@H](O)COP(=O)(O)OP(=O)(O)OC[C@H]1O[C@@H](N3C=NC4=C3N=CN=C4N)[C@H](O)[C@@H]1O)C1=NC(=O)NC(=O)C1=N2
- (7Z)-tetradec-7-enoyl-CoA (MNXM1554245; hmdb:HMDB0301148), C35H60N7O17P3S, charge 0, SMILES CCCCCCC=CCCCCCC(=O)SCCNC(=O)CCNC(=O)C(O)C(C)(C)COP(=O)(O)OP(=O)(O)OCC1OC(N2C=NC3=C(N)N=CN=C32)C(O)C1OP(=O)(O)O
- H2O (WATER; mnx:WATER), H2O, charge 0, SMILES [H]O[H]

The same reaction in each source database:
- VMH FAOXC141C141OHm: Water + Flavin adenine dinucleotide oxidized + 7-tetradecenoylcoa => Flavin adenine dinucleotide reduced + 3-hydroxy tetradecenoyl-7-coa
